Glycan: (Gal)1 (Glc)1 (Xyl)1
KEGG glycan G02489

Properties:
- Mass: 474.4
- Composition: (Gal)1 (Glc)1 (Xyl)1

Cross-references:
- CCSD
- GlyTouCan: G42305DG
- JCGGDB: JCGG-STR001503
